Organism: Homo sapiens
Source: PhosphoSitePlus regulatory sites

Modified sites with a known effect (2):
- S171 phosphorylation: SALNRTSsDSALHTS | domain TORC_M | process: transcription, inhibited | PMID 16684769
- S238 phosphorylation: DAKKLSSsSSRPRSC | domain TORC_M | function: molecular association, regulation; intracellular localization; phosphorylation | process: carcinogenesis, induced; cell motility, induced; cell growth, induced; transcription, induced | protein binding: CREB (induced) | note: inhibits phosphorylation at S171 | PMID 33000695

Protein: CRTC2 (CREB regulated transcription coactivator 2)
Protein type: Transcription, coactivator/corepressor
UniProt: Q53ET0
